Reaction: Sulphate-conjugate of thiomethyl-acetaminophen (MNXM1094145) [side 1] = Sulphate-conjugate of thiomethyl-acetaminophen (MNXM1094145) [side 2]
Mass and charge balanced. Transport between compartments.

The same reaction in each source database:
- BiGG: Sulphate-conjugate of thiomethyl-acetaminophen [model boundary] = Sulphate-conjugate of thiomethyl-acetaminophen [extracellular]

Names: Exchange reaction for sulphate-thiomethyl-acetaminophen conjugate in hepatic vein

Source identifiers: BiGG EX_stacmp_e
MetaNetX MNXR157118
